Pyridoxine 5'-phosphate biosynthesis in Salmonella dublin (strain CT_02021853)

Class: Cofactor biosynthesis

Sub-pathway: pyridoxine 5'-phosphate from D-erythrose 4-phosphate
Step 1 of 5: D-erythrose-4-phosphate dehydrogenase, gene epd (SeD_A3412), UniProt B5FUI3, EC 1.2.1.72
  D-erythrose 4-phosphate + NAD(+) + H2O = 4-phospho-D-erythronate + NADH + 2 H(+) [RHEA:12056]
  Location: Cytoplasm
  Function: Catalyzes the NAD-dependent conversion of D-erythrose 4-phosphate to 4-phosphoerythronate.
  Evidence for the pathway: by sequence model
Step 2 of 5: Erythronate-4-phosphate dehydrogenase, gene pdxB (SeD_A2721), UniProt B5FPL4, EC 1.1.1.290
  4-phospho-D-erythronate + NAD(+) = (R)-3-hydroxy-2-oxo-4-phosphooxybutanoate + NADH + H(+) [RHEA:18829]
  Location: Cytoplasm
  Evidence for the pathway: by sequence model
Step 3 of 5: Phosphoserine aminotransferase, gene serC (SeD_A1041), UniProt B5FQ49, EC 2.6.1.52
  O-phospho-L-serine + 2-oxoglutarate = 3-phosphooxypyruvate + L-glutamate [RHEA:14329]
  4-(phosphooxy)-L-threonine + 2-oxoglutarate = (R)-3-hydroxy-2-oxo-4-phosphooxybutanoate + L-glutamate [RHEA:16573]
  Cofactors: pyridoxal 5'-phosphate
  Location: Cytoplasm
  Function: Catalyzes the reversible conversion of 3-phosphohydroxypyruvate to phosphoserine and of 3-hydroxy-2-oxo-4-phosphonooxybutanoate to phosphohydroxythreonine.
  Evidence for the pathway: by sequence model
